Activation, ionotropic GABA Receptor chloride channel
Key event 762, AOP-Wiki

Level of organisation: Molecular
Cell type: neuron
Component: process GABA-gated chloride ion channel activity (GO:0022851), object chloride (CHEBI:17996), action decreased
Downstream events: Increased, Chloride conductance

Part of:
- Ionotropic gamma-aminobutyric acid receptor activation mediated neurotransmission inhibition leading to mortality (AOP 160, as molecular initiating event)